MNXR105483: Glycoside-Pentoside-Hexuronide (GPH):Cation Symporter

Reaction: 2 Na(+) (MNXM27) [side 1] + tauroursodeoxycholate (MNXM730341) [side 1] = 2 Na(+) (MNXM27) [side 2] + tauroursodeoxycholate (MNXM730341) [side 2]
Mass and charge balanced. Transport between compartments.
EC numbers: 2.A.28.1.1

The same reaction in each source database:
- BiGG r1501 (Glycoside-Pentoside-Hexuronide (GPH):Cation Symporter): 2 Sodium [cytosol] + Tauroursodeoxycholate [cytosol] = 2 Sodium [extracellular] + Tauroursodeoxycholate [extracellular]
- Rhea 71927: tauroursodeoxycholate(out) + 2 Na(+)(out) = tauroursodeoxycholate(in) + 2 Na(+)(in)
- VMH r1501: 2 Sodium [extracellular] + tauroursodeoxycholate [extracellular] => 2 Sodium [cytosol] + tauroursodeoxycholate [cytosol]
